Pathway figure: When the 4EBP1 protein is phosphorylated by the AKT/mTOR signal pathway, eIF4E will be free from 4EBP1 to bind with eIF4G and then form the eIF4F complex, which subsequently promotes the translation of cap-dependent proteins
Paper: eIF4E Overexpression Is Associated with Poor Prognoses of Ovarian Cancer. Jun Zheng, et al. Anal Cell Pathol (Amst). 2020;2020:8984526. PMC7787841, F1

Caption: When the 4EBP1 protein is phosphorylated by the AKT/mTOR signal pathway, eIF4E will be free from 4EBP1 to bind with eIF4G and then form the eIF4F complex, which subsequently promotes the translation of cap-dependent proteins. These special proteins could promote migration and abnormal proliferation and maintain the stemness of ovarian cancer cells.
